Kinetic measurements of one enzymatic reaction
Escherichia coli: homoserine kinase (EC 2.7.1.39), thrB (P00547). Source: Substrate specificity and identification of functional groups of homoserine kinase from Escherichia coli (PMID 8973190).
  - forward direction; rate law Michaelis-Menten; recombinant; 30 °C; kcat/Km(L-Homoserine isopropyl ester) 1.13e+04 ± 1100 M^-1 s^-1, concentration(ATP) 0.002 M, kcat 13.6 ± 1.4 s^-1, Km(L-Homoserine isopropyl ester) 0.0012 ± 0.0005 M

Reaction: ATP + L-Homoserine isopropyl ester <-> ADP + O-Phospho-L-homoserine isopropyl ester (SABIO-RK)